pathway: Fatty acid elongation

ModelSEED model template for Gram-negative bacteria, version 7. Each reaction is followed by the functional roles that bring it into a model.

NADP + Palmitoyl-CoA <=> NADPH + H+ + (2E)-Hexadecenoyl-CoA (rxn00945; conditional)
H2O + Palmitoyl-CoA => CoA + H+ + Palmitate (rxn00943; conditional)
  requires: Acyl-CoA thioesterase II (EC 3.1.2.-)
NADP + Octanoyl-CoA <=> NADPH + H+ + (2E)-Octenoyl-CoA (rxn02678; conditional)
NADP + Lauroyl-CoA <=> NADPH + H+ + (2E)-Dodecenoyl-CoA (rxn02719; conditional)
NADP + Myristoyl-CoA <=> NADPH + H+ + (2E)-Tetradecenoyl-CoA (rxn02802; conditional)
NADP + Decanoyl-CoA <=> NADPH + H+ + (2E)-Decenoyl-CoA (rxn03252; conditional)
NADPH + H+ + (2E)-Hexenoyl-CoA <=> NADP + Hexanoyl-CoA (rxn04793; conditional)
Acetyl-CoA + Acyl-CoA => CoA + 3-Oxoacyl-CoA (rxn05831; conditional)
NAD + (S)-3-Hydroxyacyl-CoA <=> NADH + H+ + 3-Oxoacyl-CoA (rxn06037; conditional)
NADP + (R)-3-Hydroxyacyl-CoA <=> NADPH + H+ + 3-Oxoacyl-CoA (rxn06038; conditional)
(S)-3-Hydroxyacyl-CoA <=> H2O + trans-2-Enoyl-CoA (rxn06216; conditional)